Candidate Homo sapiens genes, from OCR of the figure and alias matching: STAT3, TMPRSS2, ACE2, ADAM17, HBEGF, EGFR

Caption: IL-6-STAT3 signaling is a potential therapeutic target for COVID-19 mediated by cytokine storm. SARS-CoV-2 enters cells via cell membrane-localized ACE2 depending on TMPRSS2 and CatB/L activities for viral S protein priming. The viral pathogen-associated molecular patterns trigger IL-6 production followed by activation of the NF-κB pathway via PRRs in both immune and non-immune cells, leading to an inflammatory response. On the other hand, upon the occupancy of ACE2 by SARS-CoV-2, the increased serum level of free Ang II due to a reduction of ACE2-mediated degradation also promotes activation of the NF-κB pathway via AT1R, followed by IL-6 production. Simultaneously, Ang II-AT1R signaling activates ADAM17 and ADAM10 protease activity, and the resulting production of TNF-α, sIL-6Rα, and EGF initiates the TNFR-NF-κB, IL-6R-STAT3, and EGF-NF-κB signaling pathways. Consequently, the concomitant inflammatory cascades of NF-κB- and STAT3-mediated signaling further augment NF-κB activity and establish an inflammatory circuit, the IL-6 amplifier (IL-6 AMP), which describes an IL-6-based positive feedback loop for inflammation in non-immune cells. Thus, the cytokine storm caused by the hyper-activation of NF-κB in IL-6 AMP may cause fatal symptoms such as ARDS, severe pneumonia, multiorgan failure, and coagulation in a subgroup of hospitalized COVID-19 patients. In line with this, the blockade of IL-6-STAT3 signaling should shed light on the treatment of severe COVID-19
Paper: How COVID-19 induces cytokine storm with high mortality. Shintaro Hojyo, et al. Inflamm Regen. 2020;40:37. PMC7527296, F1
Pathway figure: IL-6-STAT3 signaling is a potential therapeutic target for COVID-19 mediated by cytokine storm
